Left side:
- cytidine 2'-phosphate [cytidine 2'-phosphate(2−)]: CHEBI:77766; formula C9H12N3O8P, charge -2; SMILES Nc1ccn([C@@H]2O[C@H](CO)[C@@H](O)[C@H]2OP(=O)([O-])[O-])c(=O)n1
- H2O [water]: CHEBI:15377; formula H2O, charge 0; SMILES O
Right side:
- cytidine: CHEBI:17562; formula C9H13N3O5, charge 0; SMILES Nc1ccn([C@@H]2O[C@H](CO)[C@@H](O)[C@H]2O)c(=O)n1
- phosphate [hydrogenphosphate]: CHEBI:43474; formula HO4P, charge -2; SMILES O=P([O-])([O-])O
Reaction SMILES (left to right): NC1=NC(=O)N([C@@H]2O[C@H](CO)[C@@H](O)[C@H]2OP(=O)([O-])[O-])C=C1.[H]O[H]>>NC1=NC(=O)N([C@@H]2O[C@H](CO)[C@@H](O)[C@H]2O)C=C1.O=P([O-])([O-])O
Status: approved, chemically balanced.

These participants make up RHEA:37351: cytidine 2'-phosphate + H2O = cytidine + phosphate
Cross-references: EcoCyc RXN-14511; MetaCyc RXN-14511
